MNXR132356: reaction in the MetaNetX namespace

Reaction: N-[(R)-3-Hydroxybutyryl]-L-glutamyl-2,3-diaminopropionyl-D-leucyl-L-valyl-L-aspartyl-D-leucyl-L-leucyl-N-acetylcysteamine thioester (MNXM164927) + H2O (WATER) = N-[(R)-3-Hydroxybutyryl]-L-glutamyl-2,3-diaminopropionyl-D-leucyl-L-valyl-L-aspartyl-D-leucyl-L-leucine (MNXM168412) + N-acetylcysteamine (MNXM63546)
Not balanced or not checked.
EC numbers: 3.1.2

The same reaction in each source database:
- SABIO-RK 13812: H2O + N-[(R)-3-Hydroxybutyryl]-L-glutamyl-2,3-diaminopropionyl-D-leucyl-L-valyl-L-aspartyl-D-leucyl-L-leucyl-N-acetylcysteamine thioester = N-Acetylcysteamine + N-[(R)-3-Hydroxybutyryl]-L-glutamyl-2,3-diaminopropionyl-D-leucyl-L-valyl-L-aspartyl-D-leucyl-L-leucine
